POGLUT3 (Homo sapiens): relations recorded in Comparative Toxicogenomics Database
Gene-to-gene relations here were derived automatically, often by joining two papers through a shared chemical. They need not mean that one gene acts on the other.

POGLUT3 has its expression controlled by PPARA [PMID 19710929].
POGLUT3 is affected by Bisphenol B [PMID 34186270]; CGP 52608 [PMID 28238834]; Copper [PMID 20971185]; N(alpha)-methyl-L-tryptophan [PMID 31054353]; aflatoxin B1 [PMID 27153756, 30157460]; all-trans-retinoic acid [PMID 33167477]; aristolochic acid A [PMID 33212167]; azathioprine [PMID 22623647]; benzo[a]pyrene [PMID 32234424]; beta-naphthoflavone [PMID 32858204]; bisphenol A [PMID 31715268, 32622090]; bisphenol F [PMID 34186270]; cisplatin [PMID 27392435, 27594783]; cobalt dichloride [PMID 19320972]; copper(II) sulfate [PMID 19549813]; cyclosporin A [PMID 20106945, 25562108, 27989131]; diuron [PMID 35967413]; folic acid [PMID 24657277]; isobutanol [PMID 29432896]; ivermectin [PMID 32959892]; methotrexate [PMID 24657277]; paracetamol [PMID 21420995, 26690555]; pirinixic acid [PMID 19710929]; quercetin [PMID 30152185]; sodium arsenite [PMID 29301061, 29361514].
POGLUT3 is affected by sunitinib [PMID 31533062]; urethane [PMID 28818685]; valproic acid [PMID 25979313, 29154799].
POGLUT3 is in a complex with RORA.